MNXR129570: reaction in the MetaNetX namespace

Reaction: a 3'-phospho-[DNA] (MNXM148711) + 4-nitrophenol (MNXM526) = 3'-(4-Nitro)phenylphosphate DNA (MNXM166040) + H2O (WATER)
Not balanced or not checked.
Compounds:
- a 3'-phospho-[DNA] (MNXM148711; metacycM:3-Phospho-DNA)
- 4-nitrophenol (MNXM526; chebi:57917), C6H4NO3, charge -1, SMILES O=[N+]([O-])C1=CC=C([O-])C=C1
- 3'-(4-Nitro)phenylphosphate DNA (MNXM166040; sabiorkM:25095)
- H2O (WATER; mnx:WATER), H2O, charge 0, SMILES [H]O[H]
EC numbers: 3.1.4

The same reaction in each source database:
- SABIO-RK 10264: H2O + 3'-(4-Nitro)phenylphosphate DNA = p-Nitrophenol + 3'-Phospho-DNA
